Reaction: alpha-D-glucose 1-phosphate = Amylose + phosphate
Mass and charge balanced.

The same reaction in each source database:
- ModelSEED: Phosphate + Amylose = Glucose-1-phosphate

Names: 1,4-alpha-D-glucan:phosphate alpha-D-glucosyltransferase; R06050; glucan phosphorylase, putative; R_R02111_p; glycogen phosphorylase
EC numbers: 2.4.1.1 (glycogen phosphorylase)
Source identifiers: ModelSEED rxn15563, ModelSEED rxn31230
MetaNetX MNXR173450
